PDR3 regulon (part 5 of 6)
Saccharomyces cerevisiae S288c, YEASTRACT+

Systematic name: YBL005W
Product: drug-responsive transcription factor PDR3
Targets: 6304 genes: 60 with DNA binding evidence, 6301 with expression evidence, 57 with both
Sign: positive means that the factor raises the gene's expression

CBP3, THI6, PUS1, NIP7, TYW1, PGC1, CSM4, RPL7B, OXR1, RSA1, NAB3, MF(ALPHA)1, MRN1, RTC6, RTT10, SPT14, MRPL40, COX10, MEX67, SVS1, YPL162C, CDC60, PPT2, NOP53, KES1,
POC4, YPL142C, GIP3, YPL136W, ISU1, RPL5, TAF14, TBF1, KAP120, TFB2, MEI5, VPS30, MRP51, IDI1, YPL113C, CAR1, SYH1, ELP4, ATG21, INA17, PNG1, SEC62, NOG1, RPS6A, SEC16,
YPL080C, RPL21B, YPL077C, GPI2, GCR1, UBP16, YPL071C, MUK1, YPL068C, HTC1, TIM50, MFM1, PDR12, LCL1, LGE1, ARL3, YPL044C, NOP4, SSN3, MRX11, ISM1, EGD1, SVL3, TRM44, SUV3,
ERG10, SMA1, SKS1, RMI1, MET12, VTC3, IRC15, RRP12, AEP3, CIT3, PDH1, AIM45, ICL2, REC8, HAA1, RPA135, CMR3, TIF6, RLF2, AGC1, YME1, HTS1, ARP7, GLN1, VMA13,
ERV2, TIF5, RPL43A, YPR044C, TAH18, ATG11, MAK3, NHP6A, YPR053C, SMK1, SEC8, FCY1, YPR063C, TKL1, YPR074W-A, OPY2, YPR077C, TEF1, DIB1, YPR084W, SUA7, SRP54, NVJ2, YPR092W, ASR1,
TMH18, YPR099C, MRPL51, RPL11A, FHL1, ISR1, RPN7, PIS1, ALE2, RGC1, ANT1, SCD6, YPR130C, SPN1, RRP9, LOA1, TAZ1, KAR3, YPR142C, RRP15, NOC4, ASN1, YPR147C, NCE102, SUE1,
MAY24, PIN3, NCA2, KRE6, GPH1, SGV1, ORC4, TIF3, MET16, NUT2, HDA3, AOS1, DPM1, GDB1, SKI3, QCR2, AQY1, YPR195C, ARR2, YPR203W, Q0010, Q0032, COX1, AI1, AI2,
AI3, AI4, AI5_ALPHA, ATP6, Q0092, BI2, BI4, Q0142, Q0143, Q0144, Q0182, COX2, Q0255, Q0297, GDH3, ECM1, PEX22, AIM2, BOL3, GCV3, PTA1, YAL042C-A, CDC24, CDC19, RBG1,
FUN12, MTW1, FUN19, PRP45, SNC1, MYO4, DRS2, MAK16, LTE1, PMT2, FUN26, CCR4, ATS1, FUN30, LDS1, PSK1, NTG1, DEP1, MDM10, ERP1, SEN34, BUD14, ADE1, DFP1, UIP3,
KTD1, DFP2, PRM9, YAT1, SWH1, YAR060C, YAR061W, YAR070C, IMD1, YAR075W, YBL113C, YBL109W, PKC1, SFT2, YBL100C, ATP1, BRN1, MRX3, ROX3, TEL1, RPL23A, HOI1, BOI1, YBL081W, NUP170,
ILS1, RPS8A, KTI11, YBL071C, UBP13, YBL062W, SHP1, TOD6, YBL053W, SAS3, RRT1, EDE1, COR1, ECM13, FUI1, URA7, STU1, HEK2, PET9, RRN10, PIM1, HAP3, RFT1, APN2, POP8,
FUS3, RRN6, FMT1, SCT1, ALK2, HIR1, UTP20, HTA2, HTB2, RER2, DSF2, HHF1, HHT1, KAP104, GAL1, POA1, RPL4A, YBR032W, CHS2, ATP3, FIG1, FAT1, TCM62, GIP1, RPS11B,
REB1, YBR051W, RFS1, PRP6, MRX18, ORC2, YBR064W, TIP1, TAT1, YBR071W, RDH54, PFF1, RPG1, SEC18, SPT7, UBC4, TEC1, MIS1, RPL19A, AAC3, RFC5, POL30, TOK1, SIP4, SCP160,
NET1, UTP18, MRPL8, COA3, LAS21, ZAP1, PEP8, IRC8, MTR4, CHM7, UBX6, NSP1, SNX4, KAR2, YJL032W, BET4, VPS53, YPL276W, FDH2, YAR009C, YCL075W, YDR098C-A, CSH1, YDR316W-B, YDR365W-B,
YDR365W-A, YER053C-A, YER138C, YER137C-A, YFL002W-A, YGR027W-B, YGR027W-A, YGR109W-B, YIL171W, YIL080W, YIL082W-A, YLR157C-B, LYS21, YLR256W-A, YLR410W-A, ERI1, YNL284C-B, MIP6, YOR142W-B, YPL060C-A, YBL005W-A, YBL101W-A, AAP1, YCL020W, YDR210C-D,
YDR261W-A, YGR161W-A, YGR161W-B, YJR029W, YMR046C, YNL054W-B, YPR158W-B, YCL022C, YKR035C, YLL047W, YLL044W

Microarray analysis - WT vs TF Deletion (indirect evidence; Salin 2008, PMID 18627600). Strain BY4742. Condition: Grown in YPD medium at 30 ºC to and A600 of 0.5. Sodium selenite (1 mM) treatment for 80 min. Transcription factor gene deletion. Genes negatively regulated (2884):
SEO1, YAL066W, YAL065C, YAL064W-B, TDA8, YAL064W, YBR090C, TIM12, PHO3, PHO5, PBY1, RXT2, VPS15, MMS4, EXO84, YMC2, AIM3, ALG1, CYC8, YBR116C, CBP6, GRS1, YBR124W, VMA2, AGP2,
YBR134W, CKS1, MEC1, YBR138C, BMT2, MAK5, SUP45, RTC2, TBS1, RPB5, CNS1, SLI15, ICS2, AMN1, CDC28, ARL1, UBS1, POP7, PEX32, SEC66, SMY2, ECM31, EHT1, RPS6B, SMP1,
PCH2, GDT1, NTC20, RPS9B, RIM2, PGI1, YBR197C, TAF5, DER1, MCM7, KTR3, DUR12, MET8, SDS24, YBR220C, PCS60, YBR224W, SWC5, PBP2, AAG1, ERT1, ISW1, RRT2, ENP1, ARO4,
SRB6, RCF3, RGD1, TAE1, YPT10, TSC10, REI1, BIT2, EFM2, RIF1, YBR277C, DPB3, APM3, VBA2, MAL31, YCL076W, VAC17, KRR1, FYV5, SPB1, LRE1, APA1, SPS22, YCL046W, ATG22,
SRO9, GFD2, LSB5, RRP7, RNQ1, HBN1, YCL023C, KCC4, LEU2, NFS1, DCC1, GBP2, SGF29, CWH36, LDB16, YCL002C, CDC10, CIT2, YCR006C, RVS161, POL4, RBP95, YCR018C-A, MAK31, YCR022C,
PMP1, YCR025C, RHB1, FEN2, SYP1, SNT1, ELO2, RRP43, RBK1, PHO87, YCR038W-A, MATALPHA2, MATALPHA1, YCR043C, PER1, RRT12, IMG1, BUD23, ACL1, THR4, PWP2, YIH1, TAH1, BUD31, HCM1,
SED4, IMG2, RSA4, SSK22, SOL2, PAT1, TRX3, YCR085W, YCR087C-A, YCR090C, CDC39, CDC50, YCR097W-A, GIT1, YCR099C, YCR101C, RDS1, COS7, YDL241W, LRG1, ADY3, GUD1, AIM6, MFG1, PTP1,
SSB1, YDL228C, HO, SHS1, YDL221W, RRI1, GDH2, PRR2, NOP6, SHR3, YDL211C, UGA4, CWC2, NHP2, YCX1, ACK1, TRM8, MGT1, SEC31, SNF3, NUS1, ARF1, RPL35A, RBS1, PCL9,
DLD2, AIR2, DLD1, PAR32, GLT1, CDC36, STE7, YDL158C, DMO2, CMR1, CLB3, SAS10, ATG9, NOP14, YDL144C, CCT4, CRD1, BPL1, RPO21, SCM3, RPL35B, RPP1B, UBP1, EXP1, YFH1,
NUP84, IWR1, TRM3, RRP42, KIN28, MSS2, NSE4, POL3, PMT1, PMT5, SRP14, ASM4, LUC7, NDE2, RPS16B, RPL13A, RPP1A, MRK1, MDH3, VAM6, RPL31A, BRE1, AHK1, YDL071C, BDF2,
YDL068W, SYO1, RPS29B, TSR1, RAD59, MBP1, PSA1, MCH1, SLC1, LHP1, STP4, SIT4, MRP10, SIR2, YDL038C, PUS9, YDL032W, DBP10, MPS1, YDL026W, DIA3, GPD1, CDC7, YDL016C, TSC13,
NOP1, SLX5, YDL012C, ATP16, MCD1, NHP10, YRB1, RCR2, RAD57, MAF1, SOK1, YDR010C, RPL4B, KCS1, GCV1, SES1, RPS11A, REG1, MRH1, YDR034C-A, EHD3, KRS1, ENA2, BAP3, HEM12,
TPI1, YDR053W, CDC34, PST1, YOS9, MAK21, RPS13, PAA1, SNF11, PPH3, TFB5, TVP23, AFR1, SSS1, RRP1, SLU7, VTC5, ILT1, RLI1, GIS1, GRX3, TVP15, ARX1, YDR102C, SPO71,
ARP10, FOB1, ALT2, APC4, VBA4, TRM1, DPB4, KIN1, FIN1, CCW22, YCF1, VPS61, HPR1, MTQ2, SAN1, MKC7, TAF12, SWI5, EKI1, YDR149C, NUM1, CTH1, GIR2, RPA14, YDR157W,
SAC3, ACL4, SEC1, TRM82, CDC37, SEC7, HSP42, SUP35, ARG82, RSM24, SDH4, CSN9, NVJ3, PLP1, ATC1, SND1, YDR187C, SLY1, NUP42, RKM2, SPC19, YDR203W, COQ4, EBS1, YDR209C,
CPP2, SPR28, YDR220C, YDR222W, CRF1, HTB1, HTA1, HEM1, RTN1, LYS4, PRP42, SEC26, YDR250C, BTT1, MET32, RMD5, SWM1, YDR262W, HEL2, CCC2, TLD1, YDR278C, RRP45, PHM6, GCN2,
ZIP1, HRQ1, SUR2, ATP5, BFR2, PRO1, CFT1, GPI11, RSC3, CPR5, PFU1, PMT7, GIC2, SUM1, SSF2, IPK1, SWA2, DAD4, ASP1, MRPL35, PEP7, UTP4, YCG1, YSP2, PEX3,
GPI8, RQC1, MSN5, FCF1, YDR340W, YDR341C, SVF1, MRP1, PAL1, YPS7, ATP22, YPQ2, TRP4, YDR355C, CNL1, GGA1, YDR360W, BCP1, ESC2, CDC40, ESF1, MOR1, KEI1, YPR1, DXO1,
VPS74, ARH1, RGA2, YRA1, NKP1, ATO3, UBA2, SXM1, NCB2, UTP5, HPT1, URH1, YDR401W, DIT2, RPB7, SIZ1, RRP17, ERD1, YDR417C, RPL12B, RAD30, SIP1, SNX41, TIF35, YDR431W,
NPL3, YDR433W, PPM1, PPZ2, GPI19, DOT1, APT2, SSN2, RPS17B, ADA2, UTP6, GUK1, YDR455C, TOM1, HEH2, SPP41, RMT2, YDR467C, SDC1, RPL27B, PRP3, YDR476C, SNF1, SNM1, DIG2,
CWC21, KRE2, VPS60, RIB3, PKH1, IZH1, RSM28, VPS3, PUF6, ITR1, RPL37B, PLM2, SAM2, SPG3, GIN4, GNP1, GRX2, YDR514C, EUG1, FPR2, URC2, YDR521W, SPS1, AGE1, YDR526C,
RBA50, HLR1, QCR7, CAB1, KRE28, HSP31, PAD1, FDC1, IRC4, YEL077C, YEL075C, DSF1, HXT13, YEL067C, CAN1, NPR2, CIN8, SOM1, PCM1, HAT2, POL5, RPL12A, MAK10, VMA8, TCA17,
FRD1, YEL045C, IES6, GTA1, GDA1, UTR2, ANP1, HYP2, MCM3, ECM10, BUD16, SNU13, YEL025C, RIP1, GEA2, URA3, PXP1, MMS21, PMP2, GTT3, NPP2, EDC3, VAC8, YEA6, NOP16,
PMI40, FMP52, NUG1, PAC2, TMA20, TIR1, BUD25, SPC25, PRO3, YAT2, GCD11, SMB1, FIR1, ARB1, KRE29, YER039C-A, MXR1, SAH1, MEI4, SAP1, CAJ1, TPA1, JHD1, FCY2, RPL34A,
HMF1, FCY21, FCY22, CEM1, GPP2, THO1, VHR2, YER066C-A, MOT2, RNR1, VTC1, ALD5, RPS24A, SER3, UTP7, ILV1, SBH1, DOT6, MET6, YER091C-A, TSC11, UBP9, PRS2, RPS8B, RTT105,
GLE2, KAP123, BOI2, SLX8, RPL23B, SHO1, YER119C-A, YER121W, GLO3, YCK3, DSE1, RSP5, NSA2, RPS26B, PMD1, GLC7, YER134C, YER135C, YER137C, YER138W-A, EMP65, COX15, UBP5, PEA2, UBP3,
YER152C, PET122, OXA1, BEM2, MYG1, COG3, CHD1, PAB1, BCK2, RAD3, BRR2, GRX4, ECM32, PDA1, YER181C, YER186C, YER189W, YRF1-2, YFL067W, YFL064C, YFL063W, SNZ3, AGP3, YFL051C, SWP82,
EMP47, RGD2, SEC53, ACT1, YPT1, TUB2, RPO41, MOB2, RPL22B, MIL1, RIM15, HAC1, CAK1, GYP8, BST1, BUD27, FRS2, GAT1, YFL019C, YFL015C, YFL012W, HXT10, BLM10, VTC2, MSH4,
SPB4, DEG1, LOC1, NIC96, SAD1, YFR006W, MIC19, DCV1, YFR012W-A, GSY1, AIP5, FAB1, CSS2, CDC14, SMC2, RPL2A, RPL29, QCR6, PHO4, CDC26, RSC8, IRC5, SAP155, ERJ5, KEG1,
COS12, YGL262W, YPS5, YGL258W-A, ZRT1, HXK2, BRR6, RAI1, GUS1, TAD1, ANK1, KAP114, MTO1, YGL235W, ADE57, SEC15, YGL230C, SHE10, VID30, VRG4, BOL2, MIG2, CHC1, YGL204C, MDS3,
GCN1, HOS2, IME4, COX13, CDC55, RPS26A, YGL188C, YGL185C, STR3, YGL182C, GTS1, YGL176C, SAE2, XRN1, ROK1, YGL165C, YRB30, SUT1, YIP5, RCK1, LYS5, YGL149W, ARO2, RRT6, TIP20,
GPI10, FLC3, YGL138C, MRM2, RPL1B, SNT2, CEG1, SCS3, RPS2, NAB2, PRP43, ARO5, NSA1, YGL109W, YGL108C, RMD9, VPS73, RPL28, YGL102C, YGK1, LSG1, SRM1, SPC105, NUP145, MF(ALPHA)2,
MMS2, MAD1, LCL3, SCY1, KXD1, HNM1, RPL7A, HSF1, YGL072C, YGL069C, NPY1, MRH4, PUS2, YBP2, RAD6, SDS23, OLE1, PRM8, TYW3, TIF4632, RPT6, ALG13, YGL042C, YGL039W, MIG1,
RPL24A, RPL30, CGR1, SCW11, PGD1, STT3, GET1, ATE1, KAP122, BIL2, PUF4, LEU1, PMA1, BRP1, CDH1, CUL3, PEX31, NMA2, MCY1, SNU71, MSB2, YGR016W, YGR018C, UGA1, THG1,
YGR025W, RPS25A, POP6, IMO32, YGR035C, KSS1, BUD9, MTE1, YGR045C, TAM41, TFC4, SCM4, FMP48, YGR054W, RSC1, PEF1, ERG25, ADE6, SPT4, YGR064W, YGR067C, YGR069W, ENV11, UPF3, YGR073C,
PRP38, PAC10, YGR079W, TWF1, SLX9, TOM20, GCD2, RPL11B, UTP22, PRP31, DRN1, VAS1, TPC1, ESP1, TEL2, MDR1, NOP7, CLB1, CLD1, DAM1, SPT6, NUP57, MEP1, PPT1, YGR127W,
UTP8, PRE9, YGR137W, ENP2, RPL24B, CCM1, YGR151C, RSR1, CYS4, NSR1, YGR160W, TIF4631, YGR164W, RBG2, CBP4, ERG1, YGR176W, OKP1, UBR1, TYS1, TFG1, HGH1, BUB1, CRH1, HIP1,
FYV8, PMT6, ELP2, YCH1, YGR210C, ZPR1, SLI1, RPS0A, YGR219W, MRPL9, TOS2, AMA1, SMI1, NAS6, PHO81, MIC26, SPG1, BRF1, MGA1, NOP19, ENO1, GND2, MTM1, TNA1, MES1,
YGR265W, YTA7, EFG1, YGR272C, YGR273C, TAF1, CWC22, SCW4, PXR1, UPA1, ZUO1, BIO2, IMA1, MAL13, MAL11, YGR290W, MAL12, YGR293C, ECM34, YHL041W, EFM1, SBP1, GUT1, OCA5, YHL026C,
NPR3, SPO11, MCO14, YHL017W, DUR3, RPS20, OTU2, PRS3, ETP1, STE20, YHL005C, MRP4, RPL14B, QCR10, LEU5, TCD1, GPA1, STP2, ERG11, TDA3, ARD1, SPO13, RPS27B, ECM12, MYO1,
VMA16, RPN1, RRM3, ERC1, NEL1, BRL1, PUT2, MSC7, BCD1, SRB2, NCP1, DDE1, INM1, FSH1, YHR049C-A, COX6, CIC1, CPR2, MED6, VMA22, GIC1, RPP1, PAN5, SSZ1, RRP3,
SSF1, HTD2, DYS1, RRP4, TRM5, ERG7, NOP10, QNS1, PPE1, NMD2, IRE1, KSP1, STE12, IPI1, NAM8, RPF1, GAR1, HXT4, YHR095W, PAL2, SFB3, TRA1, KIC1, SBE22, GRE3,
YPT35, APE4, DMA1, COX23, TOM71, ORC6, MSH1, LSM12, ANS1, FUR1, ARP1, YHR130C, IGO2, WSS1, SPL2, RPL42B, CHS7, RPC10, DCD1, YHR145C, CRP1, IMP3, SKG6, MTC6, SPO12,
SPO16, RTT107, LAM1, KEL1, TDA11, PEX18, SOL3, DNA2, DBP8, NMD3, SPC97, YHR173C, ENO2, OYE2, YHR180W, SVP26, RGD3, PFS1, IKI1, EGD2, NVJ1, UTP9, RIX1, RPN10, SMN1,
RPS4B, SCH9, SKN7, SET5, BAT1, YHR210C, YHR214W, PHO12, IMD2, YIL174W, CSS1, YIL165C, NIT1, POT1, BNR1, AIM20, ESL1, MLP2, RPL40A, SLN1, PAN6, NDC80, YIL141W, AXL2, RPL16A,
ASG1, TAO3, RRT14, KGD1, SIM1, QDR2, RPI1, SDP1, HOS4, SEC24, DPH1, SGA1, LYS12, RSM25, YIL092W, UTP25, ICE2, AVT7, YIL086C, KTR7, SDS3, AIR1, THS1, PCI8, RPS24B,
SEC6, EFM4, YRB2, SNP1, YIL060W, RGI2, YIL054W, MMF1, SYG1, MET30, PKP1, APQ12, CAP2, ULP2, SSM4, IRR1, YIL025C, TIM44, HIS6, RPL2B, YIL014C-A, PDR11, TIR3, DOT5, FAA3,
URM1, YIA6, BET1, CFD1, YIL001W, MPH1, DJP1, IST3, PAN1, EGH1, PRI1, MSL1, DSN1, RPR2, YIR016W, YAP5, YIR020C, YIR020W-A, YVH1, DCG1, DAL7, DAL3, LYS1, NRE1, PAU1,
IMA4, REE1, YJL215C, HXT8, PEX2, ECM25, PHO90, YJL195C, CDC6, YJL193W, SOP4, RPS14B, RPS22A, MNN5, ATG27, RPL17B, YJL175W, TOH1, ASG7, SET2, ERG20, TPK1, JJJ2, PIR5, CIS3,
FAR1, FBP26, SNA3, YJL150W, DAS1, RPA34, SMT1, IRC9, YUR1, TIF2, RPS21B, LCB3, MRS3, YJL132W, AIM23, URA2, LSM1, ALB1, YJL120W, YJL119C, YJL118W, NCA3, UTP10, YJL107C, IME2,
PAM16, GSH1, LSB6, CHS6, SAP185, PHS1, APS3, TPH3, YJL015C, VTC4, NOP9, CCT8, CTK2, PRE3, MPP10, MRX12, SAG1, SUI2, TDH2, PEX39, ESS1, YJR018W, TES1, REC107, RBH2,
GEA1, RAD26, URB2, ANB1, RAD7, BFA1, HIT1, YJR056C, PTK2, CBF1, MNN14, NTA1, RPA12, CCT5, YAE1, RFC2, HAM1, LIA1, MOG1, MIR1, EAF6, ACF4, GRR1, JSN1, BUD4,
IME1, RPL43B, JJJ3, YUH1, VPS25, ADO1, PXP2, YJR115W, STE24, ATP2, IBA57, RPS5, VPS70, EFM3, STR2, NMD5, TIM8, MET5, IML1, HIR3, IPA1, YJR142W, RPS4A, DAN1, THI11,
COS5, YKL223W, FRE2, URA1, OXP1, DOA1, LOS1, MNN4, PEX1, YKT6, MST1, DPH2, ASH1, LOT5, FAS1, PRS1, RPL17A, COY1, YKL177W, EBP2, NNK1, YKL169C, KKQ8, TPK3, YKL165C-A,
MCD4, PIR1, PIR3, KDX1, APE2, RPS27A, RSM22, YKL153W, MCR1, DBR1, SDH1, RPC25, LTV1, TGL1, CTK1, RMA1, YKL131W, PMU1, RRN3, SSH4, OAC1, PRR1, YKL115C, APN1, RAD27,
ABF1, KTI12, HAP4, SLD2, YKL107W, YPF1, UTP11, YJU2, CUE2, CAB3, MDH1, RRP14, TEF4, VMA5, SMY1, DHR2, AAN1, STB6, YKL069W, NUP100, YKL066W, YET1, YKL063C, MSN4, BLI1,
TMA19, MDM35, YKL053W, CSE4, ANR2, DCW1, PHD1, SPC42, TTI1, IXR1, YKL030W, MAE1, TCD2, PAN3, URA6, SKA1, RAM2, SWD2, ARC19, MRT4, LAC1, CAP1, SFT1, RPL14A, BYE1,
AUR1, DID4, YKR005C, MRPL13, TOF2, YKR012C, PRY2, YPT52, YKR015C, HEL1, IRS4, NTR2, RQT4, DBP7, YKR032W, SPC34, SHB17, UIP5, NAP1, FMP46, DYN1, TRM2, RPS21A, TIF1, UTP30,
TFA2, LAS1, PAM17, GPT2, BET3, YKR070W, SIS2, YKR073C, AIM29, YKR075C, MSA2, VPS501, TRZ1, MTD1, RPF2, NUP133, OMA1, TGL4, PXL1, SRL3, SRP40, PTR2, RPL40B, BAS1, FLO10,
VBA5, MHT1, MMP1, YLL053C, COF1, LDB18, YBT1, RPL8B, FPS1, VPS13, ENT4, YLL037W, GRC3, RIX7, IRC19, YLL032C, FRA1, ISA1, PAU17, HIF1, YLL020C, DPS1, EMC6, SOF1, DRS1,
MMM1, ORC3, RTT109, NOC3, CMS1, THI73, SSK1, NSE1, RLP24, YLR012C, MEU1, IRC25, SDO1, IZH3, AAT2, ADE16, RPL15A, YLR031W, RAD5, RSC58, MLH2, YLR036C, COX12, RIC1, AFB1,
TRX1, PDC1, STU2, YLR046C, RPS0B, MLO50, EMA19, FCF2, IES3, NRS1, OSW2, ERG3, SHM2, FRS1, RPL22A, BUD28, BMT6, FYV7, MEF1, RGR1, LAM6, RFU1, BUD20, RPL10, BOS1,
SIC1, GAL2, SRL2, EMP70, RAX2, SMC4, CSF1, GEP5, GIS3, IOC2, KIN2, CHA4, LCL2, REA1, REX3, YLR111W, HOG1, AVL9, CLF1, YPS3, YLR124W, YLR126C, DIP2, ZRT2, ACE2,
USB1, PDC5, NHA1, RRN5, DPH6, ACF2, RMP1, SPE4, SMD3, GID11, STM1, PCD1, ACS2, RNH203, ASP3-3, PUS5, RPS31, YLR169W, YLR171W, DPH5, TAG1, CBF5, YLR179C, SAM1, VTA1,
TOS4, EMG1, MDL1, MMR1, PEX13, PWP1, NOP56, YLR198C, PBA1, HRD3, PNP1, TUB4, CRR1, CDC123, RSA3, UTP13, IFH1, ECM22, CDC42, YLR230W, BNA5, THI7, VPS34, GPN3, MAP1,
YEF3, HAP1, GSY2, VPS63, TMA7, RED1, RPS28B, PDR8, BOP2, SEC22, YLR269C, YCS4, YLR278C, YLR279W, YLR280C, RSO55, NNT1, CTS1, YLR287C, MEC3, GCD7, GSP1, ATP14, EXG1, HRI1,
ACO1, CDA2, CDC25, ATG39, MRPL15, CDC3, YLR317W, BUD6, MMS22, SFH1, CWC24, RPL38, NMA1, CHS5, JIP3, MID2, NUP2, SGD1, VRP1, YLR339C, RPP0, FKS1, GAS2, RPL26A, CIS1,
KAP95, DIC1, YLR349W, ORM2, BUD8, TAL1, ILV5, RSC2, YLR358C, ADE13, STE11, YLR363W-A, GRX8, YLR365W, ARC18, ROM2, ELO3, VID22, YLR374C, STP3, SEC61, CTF3, IKI3, VAC14, REH1,
RPS29A, CCW14, ATP10, CST9, VPS33, AFG2, BDF1, YLR400W, DUS3, YLR402W, SFP1, DUS4, RPL31B, GAG1, UTP21, VIP1, BER1, INA1, PUN1, VPS36, CDC73, YLR419W, URA4, DCK1, CRN1,
SEN1, IMD3, TSR2, LSM3, SEC39, SIR3, GMC2, FPR4, LEU3, RIF2, GAB1, PAU4, YLR462W, YLR464W, YRF1-4, YRF1-5, PGA3, GTR1, VAN1, DAT1, CTK3, YML108W, URA5, MDM1, YML101C-A,
YML099W-A, YML096W, YML094C-A, UTP14, PRE8, YML089C, UFO1, AIM33, TUB1, YML084W, YML083C, ATP18, TDA9, DUS1, BET5, WAR1, HMG1, FPR3, RPL6A, SMA2, ORC1, OGG1, SML1, CYB2, SUR7,
RRN11, CAT2, YMD8, LFT1, CGI121, TSA1, YOX1, RPS18B, YML6, RPS17A, NSE5, APT1, CVM2, YML018C, PSP2, TAF11, RAD33, SPT5, YML009W-B, YML009C-A, ERG6, GLO1, YML003W, YPT7, MIX17,
AIM34, TAF4, PLB2, HXT2, CLU1, YMR013W-A, BUD22, STB4, MAC1, YMR027W, TAP42, FAR8, RSF1, HOF1, MIH1, ARG80, IOC4, ERB1, FAR3, STV1, AAC1, YMR057C, FET3, SAM37, RNA14,
NAT4, MOT3, RCO1, CTF18, SEC14, NAM7, ISF1, YMR082C, ADH3, YMR085W, NPL6, UTP15, CTF13, SNO1, ATP25, MUB1, SRT1, YKU80, MYO5, EUC1, FOL3, YMR114C, ASC1, SPC24, SHH3,
ADE17, RPL15B, PKR1, EPO1, STO1, DLT1, SAS2, ECM16, RRB1, JLP2, ERG29, GID8, YMR135W-A, SIP5, YMR141C, RPL13B, FDO1, TIF34, LDO45, YIM1, RIM13, CVM1, INP2, ALD2, EAR1,
SIP18, HSC82, YMR187C, SGS1, SPG5, GYL1, YMR193C-A, YMR194C-A, CLN1, RAD14, ERG2, TOM40, INP1, PFK2, HFA1, YMR209C, DML1, SCJ1, GAS3, SKY1, GUA1, TRS130, FMP42, FSH2, MTF1,
RPS10B, RNH1, TAF9, CUS1, YHM2, RPL20A, FAA4, YMR253C, YMR254C, COX7, PET111, TIF11, PRP24, RRN9, BUL1, CAT8, GPI12, AEP2, ABZ2, HAS1, GOT1, YMR294W-A, GSR1, LCB1, PRC1,
LIP1, DYN3, YMR304C-A, SCW10, GAS1, NIP1, YMR315W, YMR316C-A, FET4, ERR3, YNL337W, COS1, SNO2, SNZ2, MDJ2, EGT2, PFA3, KRE1, ABH1, HXT14, EMW1, ZIM17, KRI1, BXI1, YNL303W,
RPS19B, TOS6, TRF5, CLA4, MRX6, RIM21, PUS4, RFC3, PCL1, SEC21, CUS2, YNL285W, MRPL10, POP3, CAF120, BOR1, TOF1, SEC2, BNI1, BSC4, PIK1, POL2, ORC5, LTO1, SIP3,
FOL1, RTC4, MRPL17, NRD1, MPA43, RPA49, CRS1, VPS75, SUI1, NAR1, YTP1, YNL235C, BNI4, CSL4, URE2, YNL228W, JJJ1, SSU72, POP1, ADE12, ALG9, MGS1, PPN2, RAP1, PEX17,
RRG9, MER1, SSB2, YNL208W, RIO2, SPS18, YNL203C, PSY2, GCR2, YNL198C, SLZ1, YNL194C, YNL193W, CHS1, DUG3, SRP1, KAR1, UBP10, MRPL19, IPI3, RHO5, RPS3, MRPL22, NOP13, FMP41,
IBD2, YNL162W-A, RPL42A, CBK1, YGP1, ASI2, IGO1, GIM3, RPC31, YNL150W, MFA2, AAH1, YNL140C, FPR1, KRE33, TOM22, CPT1, NAF1, NCS2, YNL114C, RPC19, DBP2, CYB5, NOP15, YAF9,
INP52, YNL105W, LEU4, POL1, MIC27, PHO23, RPS7B, APP1, TOP2, TCB2, PMS1, EOS1, TPM1, NIS1, APJ1, MLF3, MSK1, LAT1, RPL16B, RPL9B, SUN4, GCD10, NOP2, YNL057W, OCA2,
VAC7, COX5A, ALG11, YIP3, YNL043C, BOP3, COG6, IDH1, HHT2, HHF2, KTR5, YNL028W, SSN8, FAP1, RCM1, ARK1, YNL019C, PUB1, SPO1, PYP1, SIS1, MRP7, RLP7, DOM34, YNR001W-A,
RPC34, YNR005C, VPS27, URK1, YNR014W, SMM1, ACC1, RCF2, ATP23, MRPL50, SNF12, MPP6, SEC12, HUB1, DBP6, ZRG17, COQ2, MVD1, AGA1, PET494, TRM112, FPK1, YNR048W, LYS9, POP2,
NOG2, ESF2, BIO3, PUL4, DSE4, YNR071C, HXT17, MAN2, AIF1, YNR077C, AAD15, YOL163W, YOL162W, GRE2, DCP1, PSF3, CTR9, NOP8, RRP40, PPM2, ARG8, BSC6, PFK27, HRT1, YOL131W,
ALR1, YGK3, MDH2, TRM11, HRP1, RPS19A, YOL118C, PAP2, MDY2, ZEO1, INO4, WSC3, IZH4, WRS1, HMI1, TRM10, HAL9, DUF1, ADH1, YOL085C, ATG19, IRA2, REX4, YOL079W, ATP19,
BRX1, MDM20, YOL075C, NUF2, RIB2, INP54, PRS5, MAM3, GPD2, GPM3, PSH1, SPE2, RRT8, LDS2, YOL046C, PSK2, NTG2, NGL1, NOP12, RPS15, RPP2A, YOL036W, SMC5, MSE1, OPI10,
SIL1, MDM38, MIM1, LAG2, YOL024W, DIS3, TAT2, IRC10, YOL014W, HRD1, HTZ1, PLB3, RCL1, COQ10, CSI2, TOP1, RPB11, RRP6, YSP3, UTP23, TSR3, SGT2, TIR2, AUS1, RTS1,
YOR015W, ROD1, SFM1, YOR024W, HST3, CRS5, AKR2, CYC2, HIR2, CKB2, YOR041C, IRC23, DBP5, STD1, RAT1, ETT1, NOB1, SGT1, ASE1, CKA2, RPL3, YNG1, MSA1, ALG8, VPS5,
GYP1, NRT1, SGO1, UFE1, BUD21, TGL5, YOR082C, WHI5, OST3, TCB1, TMA46, ARF3, RKI1, RPS7A, KTR1, RAS1, OST2, VAM3, RGS2, LEU9, TFC7, RTC5, RIO1, LEO1, ADE2,
EFT1, SFL1, ARP8, LSC1, THI80, ELG1, PNO1, YOR146W, RPB2, ISN1, SME1, MTR10, YRR1, SWT1, RPS28A, GLN4, YOR169C, YOR170W, YRM1, DCS2, ALE1, HEM15, MPC54, GAC1, FYV12,
MSB1, IES4, ULS1, SLK19, MCA1, BFR1, YOR200W, YOR203W, GEP3, NOC2, RET1, STE4, AIM41, RUD3, STE13, RCN2, MCT1, ODC2, DSC3, RPB8, HER1, WTM2, WTM1, KIN4, RPL33B,
IRC13, DFR1, HES1, PUS7, ESA1, ENV9, SRL1, YOR248W, CLP1, TMA16, NAT5, SEC63, CDC31, GPN2, PAC1, FSF1, YTM1, RIM20, CAF20, FSH3, PLP2, YOR282W, HUA2, RDL2, RRP36,
SNF2, RRS1, UAF30, TIM18, BUD7, RAX1, ISW2, BIL1, MCH5, SLY41, YOR309C, NOP58, RPL20B, SFG1, YOR318C, GNT1, FRT1, YOR325W, PDR10, SCD5, MRS2, TEA1, YOR338W, RPA43, RPA190,
YOR342C, TYE7, REV1, PYK2, GDS1, CIR2, VTS1, PDE2, PRE10, YOR366W, SCP1, RAD17, RPS12, MRS6, GPB1, NDD1, GDH1, AMF1, YOR379C, FIT2, PHR1, FEX1, YOR392W, PAU21, PAU22,
YPL278C, SAM3, SAM4, PBI1, ATP15, MDL2, KAR9, PLC1, DIM1, YPL264C, KEL3, FUM1, YPL261C, YPL257W, CLN2, BBP1, HFI1, YAH1, ATG41, RPL36B, GAL4, YPL247C, RBD2, YPL245W, SRP68,
IQG1, CIN2, SUI3, ENV7, RVB2, FAS2, NEW1, FLC1, RPL1A, SAR1, BMS1, YPL216W, CBP3, PUS1, NIP7, RKM1, TYW1, PGC1, CSM4, ETL1, RPL7B, APL5, RSA1, NAB3, GUP2,
MF(ALPHA)1, MRN1, RTC6, RTT10, PPQ1, SPT14, NIP100, MRPL40, COX10, MEX67, MRX4, SVS1, YPL162C, CDC60, PET20, AIM44, TGS1, RAD53, PRP46, NOP53, KES1, POC4, YPL142C, FRK1, GIP3,
YPL136W, ODC1, RPL5, TAF14, TBF1, HHO1, NAN1, SPC29, TFB2, VPS30, IDI1, HOS3, BEM3, YPL113C, CAR1, YPL108W, SYH1, MSD1, FMP30, ELP4, SEC62, NOG1, SSU1, RPS6A, ELP3,
SEC16, MOT1, YPL080C, RPL21B, YPL077C, GPI2, GCR1, UBP16, YPL071C, MUK1, YPL068C, HTC1, RGL1, TIM50, MFM1, PDR12, LCL1, LGE1, KTR6, MNN9, DIG1, SGF11, NOP4, SSN3, MRX11,
ISM1, EGD1, PMA2, YFS1, SVL3, TRM44, SUV3, ERG10, SMA1, YPL025C, RMI1, MET12, RAD1, ECM23, VTC3, IRC15, CIP1, RRP12, TAF3, AEP3, SNF8, AIM45, REC8, SUT2, RPA135,
CMR3, YPR015C, TIF6, MCM4, YME1, NTO1, HTS1, ARP7, GLN1, VMA13, RPL43A, YPR044C, TAH18, ATG11, MAK3, NHP6A, YPR053C, SMK1, SEC8, BRR1, ARO7, YPR063C, SPE3, MED1, YPR071W,
TKL1, YPR074W-A, YPR077C, TEF1, DIB1, MDM36, YPR084W, SUA7, VPS69, SRP54, YPR089W, ASR1, LEC1, YPR099C, FHL1, COG4, ISR1, MRD1, PIS1, ALE2, RGC1, ANT1, SCD6, SPN1, RRP9,
LOA1, TAZ1, KAR3, YPR142C, RRP15, NOC4, YPR147C, URN1, MAY24, PIN3, KRE6, GPH1, SGV1, ORC4, TIF3, MMS1, RHO1, MRP2, NUT2, JIP5, YPR177C, HDA3, AOS1, DPM1, GDB1,
RPO26, MLC2, SKI3, QCR2, AQY1, YPR196W, ARR2, Q0010, Q0032, COX1, AI2, AI3, AI4, AI5_ALPHA, ATP8, ATP6, Q0092, COB, BI2, BI3, BI4, VAR1, Q0142, Q0143, SCEI,
Q0182, COX2, Q0255, COX3, Q0297, GDH3, BDH2, ECM1, PEX22, AIM2, BOL3, GCV3, YAL042C-A, CLN3, CDC19, RBG1, FUN12, MTW1, FUN19, POP5, PRP45, DRS2, MAK16, LTE1, PMT2,
CCR4, FUN30, LDS1, DEP1, MDM10, SSA1, ERP1, SEN34, BUD14, ADE1, KIN3, DFP1, KTD1, DFP2, PRM9, YAT1, SWH1, YAR060C, YAR061W, YAR062W, YAR066W, YAR069C, YAR070C, PHO11, IMD1,
YAR075W, YBL113C, YBL109W, MIX23, PKC1, SFT2, ATP1, BRN1, YBL094C, ROX3, AVT5, TEL1, RPL23A, HOI1, CDC27, YBL081W, NUP170, ILS1, YBL073W, KTI11, YBL071C, YBL070C, AST1, PRS4, UBP13,
YBL062W, SKT5, YBL055C, TOD6, YBL053W, SAS3, PIN4, EDE1, PSY4, COR1, ECM13, FUI1, URA7, STU1, HEK2, PET9, YBL028C, LSM2, NCL1, PIM1, HAP3, POP8, RRN6, FMT1, YBL012C,
SCT1, LAA2, ALK2, HIR1, UTP20, HTA2, HTB2, RER2, GPI18, DSF2, HHF1, HHT1, CPP1, KAP104, GAL1, FUR4, POA1, CHS3, YBR027C, YPK3, CDS1, RKM3, RPL4A, YBR032W, HMT1,
CHS2, ATP3, FIG1, FAT1, TCM62, GIP1, RPS11B, REB1, YBR051W, RFS1, PRP6, TSC3, ORC2, CNM1, YBR064W, NRG2, BAP2, TAT1, YBR071W, RDH54, PFF1, RPG1, SPT7, TEC1, MIS1,
RPL19A, AAC3, POL30, TOK1, GWT1, DPB11, SIP4, YJL086C, TAX4, SCP160, PRY3, NET1, APQ13, YJL064W, COA3, LAS21, BIT61, IKS1, ZAP1, LOG1, TIM54, IRC8, MTR4, CHM7, UBX6,
RTT101, NSP1, NUP192, LOH1, SNX4, TAD2, KAR2, HCA4, YJL032W, BET4, VPS53, SDC25, YPL276W, FDH2, YAR009C, YCL074W, YCL075W, YDR034C-D, YDR098C-A, YDR210W-A, YDR316W-B, YDR365W-A, YER160C, YEL076C, YER137C-A,
YER159C-A, YFL002W-A, YGR161C-D, YGR027W-B, YGR027W-A, YGR109W-B, YGR161C-C, YIL171W, YIL080W, YIL082W-A, LYS21, YLR256W-A, YLR410W-A, YML040W, YOL103W-B, HXT12, YOR142W-A, YOR343W-B, YPR158C-D, YPL060C-A, YBL101W-A, AAP1, YCL020W, YDR210C-D, YDR261C-D,
YDR261W-A, YGR161W-A, YGR161W-B, YJR029W, YPR158W-B, YCL022C, YKR035C, YLL047W, YLL044W

Microarray analysis - WT vs TF Deletion (indirect evidence; Salin 2008, PMID 18627600). Strain BY4742. Condition: Grown in YPD medium at 30 ºC to and A600 of 0.5. Transcription factor gene deletion. Genes negatively regulated (2104):
YAL065C, YAL064W-B, NHP6B, YBR090C, TIM12, PBY1, VPS15, YBR099C, FES1, VID24, AIM3, ALG1, YSA1, RAD16, YBR116C, TKL2, TEF2, SHE3, MEC1, ATG42, BMT2, MAK5, SUP45, ADH5, YSW1,
TBS1, APD1, SLI15, ICS2, IFA38, CDC28, TOS1, EXO5, POP7, YBR174C, YBR178W, DTR1, SMP1, PCH2, GDT1, RIM2, MED8, KTR4, COS111, LDH1, KTR3, MET8, SDS24, YBR224W, MCX1,
DAD3, AAG1, ERT1, THI2, VVS1, ALG7, GPX2, ISW1, DUT1, TRS20, SHG1, SHM1, TSC10, SLM6, BIT2, HSM3, UBX7, CHK1, PPS1, YBR277C, DPB3, PAF1, SNF5, BSD2, CTP1,
SUL1, YCL076W, VBA3, YCL068C, HMLALPHA2, MRC1, LRE1, APA1, MGR1, YCL042W, GLK1, GID7, GRX1, STE50, RRP7, BIK1, HBN1, KCC4, LEU2, NFS1, DCC1, GBP2, ILV6, STP22, LDB16,
RER1, YCL001W-A, ADY2, PGK1, YCR018C-A, MAK32, MAK31, YCR022C, SLM5, NPP1, RRP43, PHO87, YCR038W-A, MATALPHA1, YCR041W, PER1, RSC6, PWP2, TAH1, TVS1, YCR064C, HCM1, ATG15, CPR4, IMG2,
SSK22, SOL2, ERS1, FUB1, SRB8, TRX3, YCR085W, CSM1, KIN82, MSH3, CDC39, YCR097W-A, EMA35, ADH7, RDS1, COS7, HXT15, THI13, AAD4, YDL240C-A, LRG1, PHO13, YPD1, GYP7, PTP1,
YDL228C, HO, SHS1, HBT1, YDL221W, GDH2, PRR2, NOP6, CWC2, GLE1, RTN2, TRM8, MGT1, YDL199C, ARF1, UFD2, PPH22, RPL41A, MRX19, INH1, AIT1, PCL9, DLD2, YDL177C, GID12,
FAP7, CDC36, CDC9, YDL162C, DHH1, STE7, SAS10, ATG9, RPN5, YDL144C, SRF1, VCX1, PCL2, CDC48, HNT1, YFH1, RRP42, NSE4, QRI1, POL3, DUN1, BUG1, SNU23, RPN6, PMT5,
RAM1, NUR1, LUC7, YDL086W, RPL13A, MDH3, VAM6, RXT3, RPL31A, AHK1, YET3, IDP1, PEX19, UBC9, RPS29B, TSR1, PSA1, PBP4, SLC1, LHP1, NPC2, MRP10, BSC1, YDL032W, PRP9,
MPS1, MRX9, RTK1, DIA3, YDL023C, GPM2, RPN4, YDL016C, TSC13, RPT2, PTC1, MCD1, RMD1, RCR2, RAD57, PSF1, FAL1, ATG31, RPS11A, PST2, CPP3, EHD3, ENA1, RSM10, NRG1,
HEM13, CDC34, PST1, MAK21, YDR061W, AIM7, RPS13, IPT1, PPH3, RRP8, SSS1, SLU7, RLI1, MSH6, GRX3, ARX1, STE5, TMS1, ARP10, FOB1, ALT2, YDR114C, MRX14, MTC5, FIN1,
VPS61, RGP1, MTQ2, PEX7, SAN1, MKC7, TAF12, YDR149C, YDR157W, ACL4, TAF10, ARG82, CSN9, SCC2, ATC1, HST4, NUP42, YDR193W, REF2, VPS64, GCD6, ADR1, SPR28, YDR222W, PCF11,
COX20, HEM1, PRP42, FMN1, MRPL7, SEC26, SNU56, AMD2, MNN10, VHS1, YDR248C, PAM1, RMD5, CTA1, HSP78, YAP6, SWM1, YDR262W, DIN7, HEL2, CIA1, MSW1, PMP3, PHM6, MRX10,
GCN2, MGP12, RTT103, YDR290W, DPL1, HDA2, SUR2, BFR2, CFT1, RSC3, PFU1, PMT7, GIC2, SUM1, TFB1, SSF2, IPK1, MCM21, DAD4, ASP1, MRPL35, TIM11, PEP7, YCG1, YSP2,
UBX5, MRPS28, YDR338C, SVF1, ATP22, SBE2, YPQ2, TRR1, TRP4, BCP1, SEM1, ESF1, YPR1, XRS2, PHO92, ATP17, RGA2, NKP1, ATO3, RVS167, UBA2, IAT4, SPT3, HPT1, URH1,
DIT2, DIT1, RPB7, ADE8, ERD1, YDR417C, HKR1, CAD1, LRS4, APT2, SSN2, YDR445C, ECM11, RPS17B, UTP6, GUK1, PFA5, TFB3, STP1, RMT2, PKH3, PRP3, PEX29, KRE2, PAC11,
PUF6, LCD1, PLM2, SAM2, SPG3, GIN4, SMT3, SDH7, EMI1, GRX2, EMI2, SPS1, HLR1, QCR7, APA2, KRE28, YDR535C, STL1, PAD1, FDC1, PAU10, YRF1-1, YEL075W-A, YEL073C, RMD6,
YEL068C, YEL067C, SOM1, POL5, MAK10, RML2, PAU2, TCA17, FRD1, YEL045C, GTA1, GDA1, YEF1, UTR2, ANP1, SNU13, MMS21, EAF5, NPP2, GLC3, GCN4, MIT1, YEA6, IRC22, NOP16,
NUG1, TMA20, NTF2, TIR1, BIM1, ISC1, SBH2, GPA2, GCD11, CHO1, SMB1, CHZ1, ZRG8, YER034W, ARB1, KRE29, YER039C-A, YEN1, ERG28, ISD11, JHD1, HOM3, PIC2, HIS1, THO1,
VHR2, ICL1, RGI1, ARG56, RNR1, VTC1, ALD5, PTP3, YER076C, ICP55, SER3, UTP7, GET2, ILV1, AIM10, DOT6, PTC2, MET6, TSC11, AIM11, RAD51, SHC1, AST2, MAM1, KAP123,
SHO1, AVT6, SCS2, GLO3, DSE1, RSP5, YER138W-A, MYG1, COG3, SPT2, RAD4, GCG1, CCA1, RAD3, BRR2, DMC1, FMP10, TOG1, YER188W, YFL065C, SNO3, AGP3, AQY3, YFL051C, ALR2,
EMP47, RGD2, OTU1, ACT1, TUB2, MOB2, RPL22B, HAC1, CAK1, CAF16, BST1, EPL1, BUD27, FRS2, GAT1, LPD1, YFL015C, CDC4, VTC2, MSH4, SPB4, LOC1, SAD1, YFH7, FAR7,
DCV1, IGD1, CSS2, LSB3, RPL29, PHO4, RSC8, ERJ5, IRC7, COS12, YPS5, YGL258W-A, MNT2, ZRT1, HXK2, RMR1, RTF1, ANK1, DOC1, YGL239C, ADE57, YGL230C, VID30, OST5, VRG4,
SDT1, NIF3, SKI8, YPT32, CHC1, YGL204C, MCM6, EMP24, YGL199C, MDS3, GCN1, YGL193C, IME4, COX13, RPS26A, TPN1, YGL185C, GTS1, MPT5, YGL177W, PMR1, CUP2, YGL165C, RAD54, AIM14,
RCK1, INO80, RPL9A, HUL5, YGL140C, YGL138C, PCL10, YGL132W, CEG1, RSM23, CWC23, SCS3, MON1, RPS2, PRP43, COQ8, YGL118C, ARO5, RMD9, VPS73, RPL28, YGL102C, YGK1, SEH1, LSG1,
USE1, SRM1, TOS8, PAN2, SPC105, NBP35, YGL088W, SCY1, MIY3, KXD1, MPS2, YGL074C, YGL072C, RPB9, PUS2, DUO1, PKP2, OLE1, ERV14, PRM8, MST27, TYW3, TIF4632, RPT6, ALG13,
RIM8, RNA15, YGL039W, OCH1, PNC1, RPL24A, RPL30, CWH41, PGD1, JAC1, ATE1, KAP122, ERG4, SCL1, LEU1, PMA1, COG7, RPN14, CDH1, PEX31, TFG2, PRP18, SEC9, YGR011W, MSB2,
EAT1, DPC29, MTL1, IMO32, TIM21, ACB1, TAM41, TFC4, YGR051C, FMP48, YGR054W, PEF1, YGR064W, VHT1, YGR067C, YGR069W, YGR079W, SLX9, TOM20, PIL1, DRN1, VAS1, RRP46, ASK10, ESP1,
MDR1, VMA21, CLB1, CLB6, YGR111W, DAM1, YGR114C, YGR122W, VSB1, UTP8, SYF2, YGR130C, FHN1, LSB1, SKN1, ENP2, ECL1, RPL24B, GPC1, CCM1, MTR3, YGR160W, CLC1, PUS6, YIP1,
PBP1, OKP1, TYS1, HGH1, HIP1, XKS1, ELP2, SER2, YGR210C, ZPR1, RPS0A, CRM1, TOS2, HSV2, AZR1, YGR228W, NAS6, PHO81, PFK1, YGR242W, RIE1, GCN5, PUP2, MTM1, APL6,
YGR266W, HUA1, YGR269W, RTT102, RNH70, SCW4, ERV29, YGR293C, PAU12, YHL049C, COS8, DFP4, YHL042W, YHL041W, ARN1, YHL037C, MUP3, SBP1, GOS1, OCA5, WSC4, RIM101, YHL026C, SNF6, NPR3,
SPO11, MCO14, OTU2, ETP1, YHL008C, GPA1, SOD2, RPL27A, YSC84, THR1, RPN1, SLT2, RRM3, ERC1, SRB2, DOG1, FSH1, COX6, CIC1, YHR054C, GIC1, SSZ1, RRP3, PCL5, ERG7,
NOP10, PTC7, IRE1, LAM4, RPF1, MSR1, AHT1, PAL2, BIG1, KIC1, SBE22, GRE3, YPT35, APE4, BZZ1, ORC6, NDT80, YHR130C, IGO2, YHR138C, SPS100, RPL42B, RPC10, CRP1, MTC6,
SPO12, SPO16, LAM1, LIN1, KEL1, PEX18, SOL3, CDC23, MTG2, DBP8, NMD3, SPC97, CTR2, STB5, NVJ1, UTP9, RIX1, AIM18, PPX1, RPS4B, SCH9, IMD2, YHR218W, CSS1, YIL165C,
NIT1, YIL163C, SMU2, BNR1, AIM20, VPR1, ESL1, MLP2, SLN1, YIL141W, OM45, MET18, RRT14, AYR1, SIM1, POG1, QDR2, QDR1, RPI1, PRM5, PFK26, MOB1, YIL100W, SGA1, FYV10,
BMT5, PRK1, LYS12, YIL092W, KTR7, CAB2, HOP1, RPS24B, SEC6, YIL067C, SNP1, YIL055C, YIL054W, PCL7, SYG1, CBR1, PKP1, EMA17, YIL025C, ATG45, VID28, EST3, FAA3, URM1, BET1,
INP51, EGH1, SQT1, GAT4, VLD1, RPR2, YIR016W, MET28, FLO11, YIR020C, SEC11, DAL4, DCG1, MGA2, IRC24, GTT1, PAU15, YIR042C, YJL225C, IMA5, YJL215C, YJL213W, PEX2, YJL206C, RCY1,
ECM25, YJL195C, RPS22A, KRE9, TOH1, SET2, ERG20, PIR5, CIS3, FAR1, SSY5, FBP26, VPS35, INO1, YJL150W, IRC9, YUR1, GLG2, AIM23, PBS2, LSM1, IME2, LSB6, CHS6, RNR2,
APS3, YJL022W, TPH3, YJL015C, CCT3, RPC17, YJL009W, CCT8, YJL007C, SYS1, SUI2, TDH2, MET3, CAL4, YJR015W, YJR018W, REC107, GEA1, PET191, MLO127, NUP85, VPS55, SSC1, CYC1, UTR1,
BFA1, KCH1, HIT1, CDC8, PTK2, OPI3, HOC1, ACF4, TMH11, EMC2, BUD4, RPL43B, SOD1, CPA2, YJR114W, STE24, IBA57, VPS70, MNS1, MCM22, HIR3, IPA1, PMT4, HMS2, YJR149W,
DAL5, YJR154W, SOR1, MPH3, FRE2, STE6, MNN4, YKT6, SDS22, DPH2, CNB1, HYM1, MTR2, LST4, TPO5, SNU114, TPK3, YKL165C-A, MCD4, PIR1, KDX1, RPS27A, SDH1, RPT1, RPC25,
LTV1, CMC1, APL2, YKL131W, PMU1, PGM1, YPK1, YKL123W, DGR2, VPH2, SBA1, PRR1, YKL115C, RAD27, ABF1, YKL111C, SLD2, SEG2, GFA1, UTP11, YJU3, BUD2, CUE2, HOT13, RRP14,
TEF4, YKL070W, YKL069W, NUP100, YKL063C, MSN4, MPE1, TMA19, DEF1, MDM35, ASK1, DCW1, PHD1, RGT1, TCD2, GPX1, CDC16, SPT23, PUT3, UFD4, SFT1, MRP17, MET14, MRPL13, MEH1,
FOX2, FPT1, HEL1, VPS51, NTR2, DBP7, RPC37, SET3, SPO14, CAF4, GAP1, YKR041W, UTH1, UIP5, FMP46, TRK2, HFL1, TRM2, GLG1, TIF1, UTP30, KTR2, TFA2, PAM17, GPT2,
MET1, DRE2, YKR075C, MSA2, VPS501, RPF2, HBS1, OMA1, TGL4, PXL1, PCK1, VBA5, GEX2, YLL067C, YLL066C, AYT1, MMP1, HSU1, JLP1, YCT1, YLL054C, AQY2, FRE6, YBT1, RPL8B,
